Role of dietary flavonoids in the Nrf2/ARE pathway in cancer cells
Regulation of Nrf2/ARE Pathway by Dietary Flavonoids: A Friend or Foe for Cancer Management?. Tharindu L. Suraweera, et al. Antioxidants (Basel). 2020 Oct;9(10):973. PMC7600646, F2

Automatic matches of the figure's words to Mus musculus gene names (unchecked): ap, Kap, Keap1, Cat, 106821731
